Subunit: HPSE
Organism: Homo sapiens

Complexes listed under this subunit:
- Heparanase complex: HPSE x2 [ComplexPortal, PDB; PMID 25732677, 14755292, 35382258; PDB:8b0c, PDB:7yi7, PDB:8ohq, PDB:5e9b, PDB:8bac, PDB:8cqi, PDB:8e08, PDB:8jyg]